Pathway figure: Okamoto model for necrosis and its expansions, CD38-cyclic ADP-ribose signal system for intracellular Ca2+ mobilization and Reg (Regenerating gene protein)-Reg receptor system for cell regeneration
Paper: Okamoto model for necrosis and its expansions, CD38-cyclic ADP-ribose signal system for intracellular Ca2+ mobilization and Reg (Regenerating gene protein)-Reg receptor system for cell regeneration. Hiroshi OKAMOTO, et al. Proc Jpn Acad Ser B Phys Biol Sci. 2021 Oct 11;97(8):423-461. PMC8553518, F6
Candidate Homo sapiens genes, from OCR of the figure and alias matching: ATP8A2, CD38, RYR1, RYR2, RYR3, FKBP1B, CALM1, CALM2, CALM3, KRIT1, CAMKMT

Caption: The CD38-cADPR signal system for insulin secretion by glucose stimulation in β-cells (adapted from Ref. ). Shown in red is the regulatory pathway for glucose-induced insulin secretion via the CD38-cADPR signal system. ATP competes with cADPR for the binding site (Lys-129, see also Section 5.2), inhibiting the cADPR hydrolysis which causes the accumulation of cADPR. cADPR binds to FKBP12.6 to release Ca2+, dissociating FKBP12.6 from RyR. CaM kinase II phosphorylates RyR to sensitize and activate the Ca2+ channel (Pi, phosphorylation). Ca2+, released from intracellular stores and/or supplied from extracellular sources, further activates CaM kinase II and amplifies the process. In this way, Ca2+-induced Ca2+ release may be explained.) The conventional insulin secretion mechanism by Ca2+ influx from extracellular sources is shown in black. CaM, calmodulin; RyR, ryanodine receptor; ADPR, ADP-ribose; A-kinase, cyclic AMP-dependent protein kinase.
